Pathway figure: Perithecium development processes and the functional transcription factors (TFs) regulating fruiting body development
Paper: Exploring the Critical Environmental Optima and Biotechnological Prospects of Fungal Fruiting Bodies. Amechi S. Nwankwegu, et al. Microb Biotechnol. 2025 Aug;18(8). PMC12351640, F3
Candidate Homo sapiens genes, from OCR of the figure and alias matching: CAT, NOX1, ME1

Caption: Perithecium development processes and the functional transcription factors (TFs) regulating fruiting body development. The TFs are involved in neck differentiation, and their targeted knockouts usually promote spore dispersal. IDC1 and Pro1 play crucial roles in the maternal tissues to ensure proper development. The striatin‐interacting phosphatases and kinases (STRIPAK) complex regulates signal transduction and fruiting body development. It potentially interacts with the mitogen‐activated protein kinase (MAPK) Mgv1, a crucial cell wall integrity pathway to regulate the phosphorylation dynamics and MgV1 nuclear accumulation, thereby controlling the fungal fruiting body stress responses
